Type: antibody

Targets:
1. CD47 [CD47] (antibody, binding, selective; pKd 9.8; human; PMID 36450383)
2. CD47 [CD47] (antibody, binding; pEC50 9.5; human; PMID 36450383)
3. CD47 [CD47] (antibody, binding, selective; pEC50 9.4; human; PMID 36450383)
4. Interleukin-4 receptor subunit α [IL4R] (antibody, binding, selective; human; PMID 36450383)

Ligand: ligufalimab